O-methyltransferase ARMGADRAFT_1088206 (UniProt A0A2H3CSB7, HMDBP12736); also called Melleolide biosynthesis cluster protein ARMGADRAFT_1088206

Organism: Armillaria gallica
EC: 2.1.1.-
Specific function: O-methyltransferase, part of the gene cluster that mediates the biosynthesis of melleolides, a range of antifungal and phytotoxic polyketide derivatives composed of an orsellinic acid (OA) moiety esterified to various sesquiterpene alcohols (Probable). The first step in melleolides biosynthesis is performed by the delta(6)-protoilludene synthase PRO1 which catalyzes the cyclization of farnesyl diphosphate to protoilludene (PubMed:21148562). The orsellinic acid synthase armB produces OA by condensing acetyl-CoA with 3 malonyl-CoA units in a three-round chain elongation reaction folowed by a C2-C7 ring closure (By similarity). ArmB further catalyzes the trans-esterification of OA to the various sesquiterpene alcohols resulting from the hydroxylation of protoilludene (By similarity). The melleolides cluster also includes 5 cytochrome P450 monooxygenases, 4 NAD(+)-dependent oxidoreductases, one flavin-dependent oxidoreductase, and one O-methyltransferase (By similarity). The cytochrome P450 monooxygenases may be involved in protoilludene hydroxylation to elaborate melleolides with multiple alcohol groups, such as melleolide D, which carries alcohol functionalities at C-4, C-5, C-10, and C-13 (By similarity). The role of the NAD(+)-dependent enzymes remains unknown (By similarity). Numerous melleolides, including arnamial, show 5'-O-methylation of the aromatic moiety which may be catalyzed by the methyltransferase encoded in the cluster (By similarity). The flavin-dependent oxidoreductase might represent the dehydrogenase yielding the aldehyde in position 1 of arnamial and other melleolides (By similarity). Finally, several halogenase localized outside of the cluster, are able to catalyze the transfer of a single chlorine atom to the melleolide backbone, resulting in a 6'-chloromelleolide product (By similarity).
Domains: Methyltransf_2 (PF00891)

Associated metabolites
Chlorine atom

Gene Ontology
Biological process: methylation
Molecular function: O-methyltransferase activity

References
PMID 29085064, PMID 21376582, PMID 23864890, PMID 26952552, PMID 27592257, PMID 29614282, PMID 31488037, PMID 21148562, PMID 25746621, PMID 30963893, PMID 31746694